MNXR189412: quinoline 2-oxidoreductase

Reaction: AH2 (MNXM1105763) + quinolin-2-ol (MNXM1442) = A (MNXM35) + quinoline (MNXM4096) + H2O (WATER)
Not balanced or not checked.
Compounds:
- AH2 (MNXM1105763; chebi:17499), H4*, charge 0, SMILES [H][*]([H])([H])[H]
- quinolin-2-ol (MNXM1442; chebi:16365), C9H7NO, charge 0, SMILES OC1=CC=C2C=CC=CC2=N1
- A (MNXM35; chebi:13193), H4*, charge 0, SMILES [H][*]([H])([H])[H]
- quinoline (MNXM4096; chebi:17362), C9H7N, charge 0, SMILES C1=CC2=C(C=C1)N=CC=C2
- H2O (WATER; mnx:WATER), H2O, charge 0, SMILES [H]O[H]
EC numbers: 1.3.99.17 (quinoline 2-oxidoreductase)

The same reaction in each source database:
- Rhea 17749: quinoline + A + H2O = quinolin-2(1H)-one + AH2
